Participants:
- gamma-L-glutamylputrescine [γ-L-glutamylputrescinium(1+)]: CHEBI:58731; formula C9H20N3O3, charge 1; SMILES [NH3+]CCCCNC(=O)CC[C@H]([NH3+])C(=O)[O-]
- O2 [dioxygen]: CHEBI:15379; formula O2, charge 0; SMILES O=O
- H2O [water]: CHEBI:15377; formula H2O, charge 0; SMILES O
- 4-(gamma-L-glutamylamino)butanal [γ-glutamyl-γ-aminobutyraldehyde zwitterion]: CHEBI:61508; formula C9H16N2O4, charge 0; SMILES [NH3+][C@@H](CCC(=O)NCCCC=O)C(=O)[O-]
- H2O2 [hydrogen peroxide]: CHEBI:16240; formula H2O2, charge 0; SMILES OO
- NH4(+) [ammonium]: CHEBI:28938; formula H4N, charge 1; SMILES [NH4+]
Reaction SMILES (left to right): [NH3+]CCCCNC(=O)CC[C@H]([NH3+])C(=O)[O-].O=O.[H]O[H]>>[H]C(=O)CCCNC(=O)CC[C@H]([NH3+])C(=O)[O-].[H]OO[H].[H][N+]([H])([H])[H]
Status: approved, chemically balanced.

Enzymes curated in Swiss-Prot (1 proteins, 1 organisms):
- Escherichia coli (strain K12): puuB, Gamma-glutamylputrescine oxidoreductase (P37906)

Literature: PMID:15590624

These participants make up RHEA:28414: gamma-L-glutamylputrescine + O2 + H2O = 4-(gamma-L-glutamylamino)butanal + H2O2 + NH4(+)
Cross-references: EcoCyc RXN0-3921; MetaCyc RXN0-3921; KEGG R07415
